Pathway figure: Two‐signal model of inflammasome signaling
Paper: Update of inflammasome activation in microglia/macrophage in aging and aging‐related disease. Meng‐yan Hu, et al. CNS Neurosci Ther. 2019 Dec;25(12):1299-1307. PMC6887669, F1
Text mining of the figure suggests these Homo sapiens genes: NLRP3, IL16, IL1B

Caption: Two‐signal model of inflammasome signaling. The classic understanding of inflammasome is based on a two‐signal model. In signal 1, sensors (eg, NLRP3) of inflammasome are activated by PAMPs/ DAMPs, leading to activation of NF‐κB pathway and increased transcription of inflammasome‐relevant genes such as NLRP3 and pro‐IL1β. In signal 2, PAMPs/DAMPs (eg, ATP) further activate the inflammasome sensors. The sensors then undergo oligomerization and attach to ASC. ASC acts as a molecular platform that recruits pro‐caspase enzymes. The pro‐caspase enzymes are then cleaved into their active form which subsequently cleave pro‐IL1β and pro‐IL18 into cleaved‐IL1β and cleaved‐IL18
